A KEGG ortholog group

## Functional classification
- KEGG Orthology (KO) > Not Included in Pathway or Brite > Unclassified: metabolism > Cofactor metabolism

Name of this ortholog: HemY protein
KEGG ortholog K02498
Symbol: hemY

## Genes in model organisms
- Escherichia coli K-12 MG1655: hemY
- Pseudomonas aeruginosa PAO1: PA5257

## Cross-references
- COG: COG3071
